Green Route for High-Yield Production of Tetramethylpyrazine From Non-Food Raw Materials
A Green Route for High-Yield Production of Tetramethylpyrazine From Non-Food Raw Materials. Jing Li, et al. Front Bioeng Biotechnol. 2021;9:792023. PMC8823705, F1

The engineered metabolic pathway for (R)-AC synthesis in E. coli. The blue arrows indicate the engineered synthesis pathway of (R)-AC. The red cross marks indicate the disrupted pathways. budA and budB, the genes encoding α-acetolactate decarboxylase and α-acetolactate synthase from Enterobacter cloacae, respectively; nox, the gene encoding NADH oxidase from Lactobacillus brevis; dar, diacetyl reductase gene; frdABCD, fumarate reductase gene; pflB, pyruvate formate lyase gene; ldhA, lactate dehydrogenase gene; pta, phosphotransacetylase gene; adhE, alcohol dehydrogenase gene.

Automatic matches of the figure's words to Homo sapiens gene names (unchecked): AVP, ADH1A, ADH1B, ADH1C, ADH4, ADH5, ADH6, ADH7, ADHFE1, F11, PTCRA, IRF6, INPP5K, EMP1, ADRA1D, ATP2A2, BDH1
